Caption: Regulation of CFTR by the intracellular Ca2+. Although CFTR is mainly considered as a cAMP regulated ion channel, several observations suggest that the intracellular Ca2+ can regulate CFTR activity by a complex mechanism. First of all, Ca2+ can increase the activity of several adenylyl cyclase (AC) isoform increasing the production of cAMP. In another suggested pathway Ca2+ activates CFTR, at least in part, through activation of the Pyk2/Src complex and tyrosine phosphorylation. Very recently Bozoky et al. showed that CFTR and calmodulin colocalize at the apical membrane of primary cells and that calmodulin interacts directly with the R domain of CFTR in a Ca2+- and phosphorylation-dependent manner. This interaction triggered an open probability of CFTR, which was similar to that due to PKA phosphorylation.
Paper: Cystic Fibrosis of the Pancreas: The Role of CFTR Channel in the Regulation of Intracellular Ca2+ Signaling and Mitochondrial Function in the Exocrine Pancreas. Tamara Madácsy, et al. Front Physiol. 2018;9:1585. PMC6306458, FIGURE 2
Pathway figure: Regulation of CFTR by the intracellular Ca2+
